Ankrah2021 - Genome scale metabolic model of Drosophila gut microbe Acetobacter tropicalis (BioModels MODEL2002040004): Vitamin B1 (thiamine) biosynthesis
Organism: Acetobacter tropicalis
7 reactions and 11 genes.

reaction | equation | compartment | EC | gene rule | PMID
GLYO | Glycine + O2 => Dehydroglycine + Hydrogen peroxide + H+ | cytoplasm | 1.4.3.19 | AtDm6_2896 | -
THZPSN3: Thiazole phosphate synthesis | ATP + Dehydroglycine + 1-deoxy-D-xylulose 5-phosphate + H+ + IscS with bound sulfur + NADPH => 4-Methyl-5-(2-phosphoethyl)-thiazole + AMP + CO2 + 2 H2O + IscS sulfur acceptor protein + NADP+ + Diphosphate | cytoplasm | 2.8.1.7 | (AtDm6_3663 or AtDm6_3664) and AtDm6_2898 and AtDm6_0642 and AtDm6_2897 | -
TMPPP: Thiamine-phosphate diphosphorylase | 2-Methyl-4-amino-5-hydroxymethylpyrimidine diphosphate + 4-Methyl-5-(2-phosphoethyl)-thiazole + H+ => Diphosphate + Thiamin monophosphate | cytoplasm | 2.5.1.3 | AtDm6_3500 or AtDm6_2899 | -
TMPKr | ATP + Thiamin monophosphate <=> ADP + Thiamine diphosphate | cytoplasm | 2.7.4.16 | AtDm6_3070 | -
HMPK1: Hydroxymethylpyrimidine kinase (ATP) | 4-Amino-5-hydroxymethyl-2-methylpyrimidine + ATP => 4-Amino-2-methyl-5-phosphomethylpyrimidine + ADP + H+ | cytoplasm | 2.7.1.49 | AtDm6_3650 | -
PMPK: Phosphomethylpyrimidine kinase | 4-Amino-2-methyl-5-phosphomethylpyrimidine + ATP => 2-Methyl-4-amino-5-hydroxymethylpyrimidine diphosphate + ADP | cytoplasm | 2.7.4.7 | AtDm6_3650 | -
AMPMS2: 4-amino-2-methyl-5-phosphomethylpyrimidine synthetase | 5-amino-1-(5-phospho-D-ribosyl)imidazole + H2O + NAD+ => 4-Amino-2-methyl-5-phosphomethylpyrimidine + 2 Formate + 3 H+ + NADH | cytoplasm | 4.1.99.17 | AtDm6_1886 | -